A KEGG ortholog group

Pathways
  Autophagy - animal (map04140)
  Endocytosis (map04144)

Functional classification
  KEGG Orthology (KO) > Brite Hierarchies > Protein families: metabolism > Protein phosphatases and associated proteins
  KEGG Orthology (KO) > Brite Hierarchies > Protein families: genetic information processing > Membrane trafficking
  KEGG Orthology (KO) > Brite Hierarchies > Protein families: genetic information processing > Mitochondrial biogenesis
  Protein phosphatases and associated proteins > Protein serine/threonine phosphatases > Phosphoprotein phosphatases (PPPs) > Protein phosphatase-1 > PP1-interacting proteins (PIPs)
  Membrane trafficking > Endocytosis > Clathrin-mediated endocytosis > Others
  Membrane trafficking > Endocytosis > Bin/Amphiphysin/Rvs (BAR) family proteins > N-BAR proteins
  Mitochondrial biogenesis > Mitochondrial quality control factors > Mitochondrial dynamics > Fission and Fusion factors

This ortholog is endophilin-B1.
KEGG ortholog K11248
Symbol: SH3GLB1

Genes in model organisms
  Homo sapiens (human): SH3GLB1, SH3GLB2
  Mus musculus (house mouse): Sh3glb1
  Drosophila melanogaster (fruit fly): EndoB
  Caenorhabditis elegans (nematode): F35A5.8
  Rattus norvegicus (rat): Sh3glb1
  Danio rerio (zebrafish): sh3glb1b, sh3glb1a

Cross-references
  TC: 8.A.34.1.4

References
  Pierrat B et al. SH3GLB, a new endophilin-related protein family featuring an SH3 domain. Genomics 71:222-34 (2001) doi:10.1006/geno.2000.6378
  Karbowski M et al. Endophilin B1 is required for the maintenance of mitochondrial morphology. J Cell Biol 166:1027-39 (2004) doi:10.1083/jcb.200407046
